Organism: Homo sapiens
Source: CollecTRI2
Regulator class: candidate transcription cofactor
Content: signed links from curated resources and from text mining of abstracts (ExTRI2); counts in brackets are statements of an increase or a decrease

Activated targets (5):
- CHD7 (chromodomain helicase DNA binding protein 7): ExTRI2; PMID 37342762
- IL6 (interleukin 6): ExTRI2 (2 up, 1 down); PMID 31328557, 24866331, 19926609
- CHEK2 (checkpoint kinase 2): ExTRI2 (3 up, 0 down); PMID 21070773
- PRPH (peripherin): ExTRI2 (2 up, 0 down); PMID 8798778, 7622044
- CLOCK (clock circadian regulator): ExTRI2; PMID 22701739, 10938103

Repressed targets (18):
- MARCKSL1 (MARCKS like 1): ExTRI2; PMID 37951372
- NPHS1 (NPHS1 adhesion molecule, nephrin): ExTRI2; PMID 34911851
- LGR5 (leucine rich repeat containing G protein-coupled receptor 5): ExTRI2; PMID 27983919
- MMP1 (matrix metallopeptidase 1): ExTRI2 (0 up, 2 down); PMID 29570674
- PDPN (podoplanin): ExTRI2; PMID 34911851
- CTNNB1 (catenin beta 1): ExTRI2; PMID 27983919
- EPB41L3 (erythrocyte membrane protein band 4.1 like 3): ExTRI2; PMID 37951372
- CASP3 (caspase 3): ExTRI2 (0 up, 2 down); PMID 37951372
- SFRP4 (secreted frizzled related protein 4): ExTRI2; PMID 37951372
- NOTCH1 (notch receptor 1): ExTRI2 (1 up, 2 down); PMID 29771413, 27983919
- PODXL (podocalyxin like): ExTRI2; PMID 34911851
- TP53 (tumor protein p53): ExTRI2 (0 up, 2 down); PMID 37951372
- BAX (BCL2 associated X, apoptosis regulator): ExTRI2 (0 up, 2 down); PMID 37951372
- BDNF (brain derived neurotrophic factor): ExTRI2; PMID 28071711
- MYC (MYC proto-oncogene, bHLH transcription factor): ExTRI2; PMID 27983919
- JAG1 (jagged canonical Notch ligand 1): ExTRI2; PMID 27983919
- GPC5 (glypican 5): ExTRI2; PMID 37951372
- NPHS2 (NPHS2 stomatin family member, podocin): ExTRI2; PMID 34911851

Targets with no sign in the literature, given a negative sign by the database's default rules (7):
- PER2 (period circadian regulator 2): ExTRI2; PMID 22253927, 10938103
- NR1D2 (nuclear receptor subfamily 1 group D member 2): ExTRI2; PMID 17144790
- NR1D1 (nuclear receptor subfamily 1 group D member 1): ExTRI2; PMID 17144790
- PRDM16 (PR/SET domain 16): ExTRI2; PMID 32116548
- PPARG (peroxisome proliferator activated receptor gamma): ExTRI2; PMID 21228270
- PER1 (period circadian regulator 1): ExTRI2; PMID 10938103
- KLF15 (KLF transcription factor 15): ExTRI2; PMID 30153756, 29186676

Regulator: PER3 (period circadian regulator 3)
